ATG26 (SGD:S000004179)
GO-CAM causal activity model. Organism: Saccharomyces cerevisiae S288C.

Annotated activities:
- ATG26 acts in sterol metabolic process [mutant phenotype: PMID 10224056]
- ATG26 acts in ascospore-type prospore membrane formation [genetic interaction: PMID 18756268]
- ATG26 has sterol 3-beta-glucosyltransferase activity [direct assay: PMID 10224056]
Other statements:
- ATG26 (located in cytoplasm) [high throughput direct assay: PMID 14562095]